a tRNA (cpd41807) in ModelSEED biochemistry

Formed in:
- H2O + a D-aminoacyl-tRNA <=> H+ + D-Amino acid + a tRNA (rxn48870)
- H2O + an N-acyl-L-alpha-aminoacyl-tRNA <=> H+ + an N-acyl-L-amino acid + a tRNA (rxn53702)